Pathway figure: Proteomic analysis response of rice (Oryza sativa) leaves to ultraviolet-B radiation stress
Paper: Proteomic analysis response of rice (Oryza sativa) leaves to ultraviolet-B radiation stress. Saroj Kumar Sah, et al. Front Plant Sci. 2022;13:871331. PMC9536139, F4

Caption: The pathway of UV-B induced protein expression in the proteomic response of rice leaves to cultivars IR6 and REX.
